Organism: Rhizobium johnstonii (strain DSM 114642 / LMG 32736 / 3841) (Rhizobium leguminosarum bv. viciae)

Sub-pathway: menaquinol from 1,4-dihydroxy-2-naphthoate
Step 2 of 2: Ubiquinone/menaquinone biosynthesis C-methyltransferase UbiE, gene ubiE (RL0371), UniProt Q1MME0, EC 2.1.1.163, 2.1.1.201
  a 2-demethylmenaquinol + S-adenosyl-L-methionine = a menaquinol + S-adenosyl-L-homocysteine + H(+) [RHEA:42640]
  a 2-methoxy-6-(all-trans-polyprenyl)benzene-1,4-diol + S-adenosyl-L-methionine = a 5-methoxy-2-methyl-3-(all-trans-polyprenyl)benzene-1,4-diol + S-adenosyl-L-homocysteine + H(+) [RHEA:28286]
  Function: Methyltransferase required for the conversion of demethylmenaquinol (DMKH2) to menaquinol (MKH2) and the conversion of 2-polyprenyl-6-methoxy-1,4-benzoquinol (DDMQH2) to 2-polyprenyl-3-methyl-6-methoxy-1,4-benzoquinol (DMQH2).
  Evidence for the pathway: by sequence model

Pathway: menaquinone biosynthesis (quinol/quinone metabolism) in Rhizobium johnstonii (strain DSM 114642 / LMG 32736 / 3841) (Rhizobium leguminosarum bv. viciae).
